MNXR194147: tubulin-glutamate carboxypeptidase

Reaction: C-terminal L-alpha-aminoacyl-L-glutamyl-L-glutamyl-[tubulin] + H2O = C-terminal L-alpha-aminoacyl-L-glutamyl-[tubulin] + L-glutamate
Not balanced or not checked.
EC numbers: 3.4.17.24 (tubulin-glutamate carboxypeptidase)

The same reaction in each source database:
- Rhea 63792: C-terminal L-alpha-aminoacyl-L-glutamyl-L-glutamyl-[tubulin] + H2O = C-terminal L-alpha-aminoacyl-L-glutamyl-[tubulin] + L-glutamate
